Candidate Mus musculus genes, from OCR of the figure and alias matching: Ar, alp, Adk

Caption: ATP-requiring processes in the ECM. It is proposed that polyP in the ECM occurs as nano/microparticles that undergo hydrolytic cleavage via the ALP. In concert with the ADK, ATP (ADP, AMP) is synthesized that acts as a metabolic energy reservoir. In comparison, it is shown that ATP, exported from the cells, can act in the extracellular space as signal/ligand for purinergic receptors. During this reaction ATP is not used as metabolic fuel but activates purinergic receptor(s), P2X, P2Y, or adenosine receptors (AR). The ATP metabolizing systems in the ECM include the ECM kinases that control metabolic processes by phosphorylation of key molecules. ATP might also be required during peptidylprolyl cis–trans isomerase reactions. Surely, heat shock proteins (HSP), like clusterin, are also present in the ECM that are involved in the physiological folding of functional polymeric molecules. In addition, processes like sol to gel transitions during supramolecular polymer organization are critical organization principles in the ECM involving exergonic reactions. The transition processes during coacervation likewise follow an energy-favorable reaction pathway. Bone and cartilage formation in the extracellular space are prominent energy-requiring reactions. During bone mineralization Pi and ADP/ATP are generated by enzymatic hydrolysis of polyP via ALP. The released Pi is driving the transition of amorphous Ca-carbonate “bio-seeds”, initially formed during bone mineralization, to amorphous Ca-phosphate and the final deposition of hydroxyapatite.
Paper: Inorganic Polyphosphates As Storage for and Generator of Metabolic Energy in the Extracellular Matrix. Werner E.G. Müller, et al. Chem Rev. 2019 Dec 26;119(24):12337-12374. PMC6935868, F2
Pathway figure: ATP-requiring processes in the ECM
